beta-alanine biosynthesis III (MetaCyc pathway; reactions matched in BKMS-react)

1. L-aspartate = beta-alanine + CO2
   enzyme: aspartate 1-decarboxylase (EC 4.1.1.11) [Homo sapiens CSAD, GADL1; Mus musculus Csad, Gadl1; Escherichia coli K-12 panD; Bacillus subtilis subsp. subtilis str. 168 panD]; glutamate decarboxylase (EC 4.1.1.15) [Homo sapiens GAD1, GAD2; Mus musculus Gad1, Gad2; Saccharomyces cerevisiae S288C GAD1; Escherichia coli K-12 gadA, gadB; Arabidopsis thaliana GAD1, GAD2, GAD3, GAD4, GAD5]; tyrosine decarboxylase (EC 4.1.1.25) [Arabidopsis thaliana TYRDC]; sulfinoalanine decarboxylase (EC 4.1.1.29) [Homo sapiens CSAD, GADL1; Mus musculus Csad, Gadl1]
   note: natural substrates
   ids: KEGG R00489; MetaCyc ASPDECARBOX-RXN; SABIO-RK 921; BRENDA BR272
Gene names in square brackets are Swiss-Prot proteins with that EC number.